Acenocoumarol Action Pathway (SMP0000269, PW000312)

Organism: Homo sapiens
Category: Metabolite Pathway / Drug Action

Summary
Acenocoumarol (also known as Nitrowarfarin or Sinthrome) is an anticoagulant that inhibit the liver enzyme vitamin K reductase, which cause Vitamin K1 2,3-epoxide could not be catalyzed by vitamin K reductase to form vitamin KH2, the reduced form of vitamin K. Vitamin K-dependent coagulation factors (II, VII, IX, and X) requires its cofactor, vitamin K to facilitate the activation and gamma-carboxylation. Inhibition of vitamin K reductase results in reduced concentration of vitamin KH2, which will ultimately lead to decreased coagulability of the blood and reduced cleavage of fibrinogen into fibrin.

Proteins
Coagulation factor V (F5, P12259); Fibrinogen gamma chain (FGG, P02679); Coagulation factor VIII (F8, P00451); Coagulation factor IX (F9, P00740); Tissue factor (F3, P13726); Collagen alpha-1(I) chain (COL1A1, P02452); Plasminogen (PLG, P00747); Coagulation factor X (F10, P00742); Vitamin K epoxide reductase complex subunit 1 (VKORC1, Q9BQB6); Coagulation factor VII (F7, P08709); Coagulation factor XII (F12, P00748); Coagulation factor XIII A chain (F13A1, P00488); Precursors of Prothrombin and coagulation factors VII, IX, ad X (F2, P00734); Prothrombin and coagulation factors VII, IX and X (F2, P00734); Coagulation factor XI (F11, P03951); Prothrombin (F2, P00734); Plasma kallikrein (KLKB1, P03952); Tissue-type plasminogen activator (PLAT, P00750); Coagulation factor XIII B chain (F13B, P05160); Fibrinogen alpha chain (FGA, P02671); Fibrinogen beta chain (FGB, P02675); Vitamin K-dependent gamma-carboxylase (GGCX, P38435)

Metabolites
Acenocoumarol; Reduced Vitamin K (phylloquinone); Vitamin K1 2,3-epoxide

Steps
1. Coagulation factor V (F5) => Coagulation factor V (F5) (the change is not specified); catalyst: Prothrombin (F2); EC 3.4.21.5; in Extracellular Space
2. Coagulation factor VIII (F8) => Coagulation factor VIII (F8) (the change is not specified); catalyst: Prothrombin (F2); EC 3.4.21.5; in Extracellular Space
3. Coagulation factor X (F10) => Coagulation factor X (F10) (the change is not specified); catalyst: Tenase complex (F8, F9), Tissue factor:Coagulation factor VIIa (F7, F3); EC 3.4.21.22; in Extracellular Space
4. Prothrombin (F2) => Prothrombin (F2) (the change is not specified); in Extracellular Space
5. Coagulation factor XI (F11) => Coagulation factor XI (F11) (the change is not specified); catalyst: Coagulation factor XII (F12); EC 3.4.21.38
6. Coagulation factor IX (F9) => Coagulation factor IX (F9) (the change is not specified); catalyst: Coagulation factor XI (F11); EC 3.4.21.27; in Extracellular Space
7. Plasminogen (PLG) => Plasminogen (PLG) (the change is not specified); catalyst: Tissue-type plasminogen activator (PLAT); EC 3.4.21.68; in Extracellular Space
8. Fibrinogen (FGA, FGB, FGG) => Fibrin (loose) (FGA, FGB, FGG); catalyst: Prothrombin (F2); EC 3.4.21.5; in Extracellular Space
9. Fibrin (loose) (FGA, FGB, FGG) => Fibrin (mesh) (FGA, FGB, FGG); catalyst: Coagulation factor XIIIa (F13B, F13A1); EC 2.3.2.13; in Extracellular Space
10. Fibrin (mesh) (FGA, FGB, FGG) => Fibrin degradation products (FGA, FGB, FGG); catalyst: Plasminogen (PLG); EC 3.4.21.7; in Extracellular Space
11. Precursors of Prothrombin and coagulation factors VII, IX, ad X (F2) => Prothrombin and coagulation factors VII, IX and X (F2); catalyst: Vitamin K-dependent gamma-carboxylase (GGCX); EC 4.1.1.90; in Extracellular Space
12. Transport: Prothrombin and coagulation factors VII, IX and X (F2) => Prothrombin and coagulation factors VII, IX and X (F2)
13. Vitamin K1 2,3-epoxide => Reduced Vitamin K (phylloquinone); catalyst: Vitamin K epoxide reductase complex subunit 1 (VKORC1); EC 1.1.4.1
14. Reduced Vitamin K (phylloquinone) => Vitamin K1 2,3-epoxide; catalyst: Vitamin K-dependent gamma-carboxylase (GGCX); EC 4.1.1.90

Regulation
Activation (+): Collagen alpha-1(I) chain (COL1A1) [Extracellular Space]; Coagulation factor XII (F12) [Extracellular Space]; XII activated to XIIa by Collagen
Activation (+): Coagulation factor XII (F12) [Extracellular Space]; XII activated to XIIa by Plasma kallikrein; Plasma kallikrein (KLKB1) [Extracellular Space]
Activation (+): Coagulation factor XII (F12) [Extracellular Space]; Plasma prekallikrein activated to Plasma kallikrein by XIIa; Plasma kallikrein (KLKB1) [Extracellular Space]; Plasma kallikrein (KLKB1)
Activation (+): Coagulation factor XIII B chain (F13B); Coagulation factor XIIIa (F13B, F13A1); Coagulation factor XIII A chain (F13A1); Coagulation factor XIII A and B activate to Coagulation factor XIIIa
Activation (+): Tissue factor:Coagulation factor VIIa (F7, F3); Coagulation factor VII (F7); Tissue factor (F3); Activate Coagulatin factor VII to VIIa by binding to Tissue Factor

Linked pathways
XII activated to XIIa by Collagen; XII activated to XIIa by Plasma kallikrein; Plasma prekallikrein activated to Plasma kallikrein by XIIa; Activate Coagulatin factor VII to VIIa by binding to Tissue Factor; Acenocoumarol inhibition of Vitamin K epoxide reductase complex subunit 1 via Acenocoumarol, Vitamin K epoxide reductase complex subunit 1; Coagulation factor XIII A and B activate to Coagulation factor XIIIa

References
PMID 18520712, PMID 12173205, PMID 14765194, PMID 20946155, PMID 14765195, PMID 2888762, PMID 15372022, PMID 3754331, PMID 9443882, PMID 2843432, PMID 2339700, PMID 3521732, PMID 11031105, PMID 14702039